Amino Acids
organism not stated, Comparative Toxicogenomics Database, MeSH D000596

Amino Acids deficiency results in increased expression of:
- ATF5 (PMID 28861715)
